A KEGG ortholog group

Reactions catalysed:
* Linoleate + Oxygen <=> 8(R)-HPODE (R07061)
* 8(R)-HPODE <=> (7S,8S)-DiHODE (R07062)

Pathways:
* Linoleic acid metabolism (map00591)

Functional classification:
* Enzymes > 1. Oxidoreductases > 1.13  Acting on single donors with incorporation of molecular oxygen (oxygenases) > 1.13.11  With incorporation of two atoms of oxygen > 1.13.11.60  linoleate 8R-lipoxygenase
* Enzymes > 5. Isomerases > 5.4  Intramolecular transferases > 5.4.4  Transferring hydroxy groups > 5.4.4.6  9,12-octadecadienoate 8-hydroperoxide 8S-isomerase

The ortholog described above: linoleate 8R-lipoxygenase / 9,12-octadecadienoate 8-hydroperoxide 8S-isomerase
KEGG ortholog K17864
Symbol: LDS
EC: 1.13.11.60, 5.4.4.6

Cross-references:
* GO: 0052878

References:
* Su C et al. A protein radical and ferryl intermediates are generated by linoleate diol synthase, a ferric hemeprotein with dioxygenase and hydroperoxide isomerase activities. J Biol Chem 273:20744-51 (1998) PMID:9694817
